Reaction: 16-methyl-3-hydroxy-pentadecanoyl-ACP + NADP(+) = 16-methyl-3-oxo-pentadecanoyl-ACP + NADPH
Not balanced or not checked.
Compounds:
- 16-methyl-3-hydroxy-pentadecanoyl-ACP (MNXM1091630; biggM:16m3hpACP)
- NADP(+) (MNXM5; chebi:58349), C21H25N7O17P3, charge -3, SMILES NC(=O)C1=CC=C[N+]([C@@H]2O[C@H](COP(=O)([O-])OP(=O)([O-])OC[C@H]3O[C@@H](N4C=NC5=C4N=CN=C5N)[C@H](OP(=O)([O-])[O-])[C@@H]3O)[C@@H](O)[C@H]2O)=C1
- 16-methyl-3-oxo-pentadecanoyl-ACP (MNXM1091632; biggM:16m3opACP)
- NADPH (MNXM738702; chebi:57783), C21H26N7O17P3, charge -4, SMILES NC(=O)C1=CN([C@@H]2O[C@H](COP(=O)([O-])OP(=O)([O-])OC[C@H]3O[C@@H](N4C=NC5=C4N=CN=C5N)[C@H](OP(=O)([O-])[O-])[C@@H]3O)[C@@H](O)[C@H]2O)C=CC1

The same reaction in each source database:
- BiGG: Nicotinamide adenine dinucleotide phosphate + 16-methyl-3-hydroxy-pentadecanoyl-ACP = H+ + Nicotinamide adenine dinucleotide phosphate - reduced + 16-methyl-3-oxo-pentadecanoyl-ACP

Names: 16-methyl-3-oxo-pentadecanoyl-ACP NADP oxidoreductase

Source identifiers: BiGG 16M3OP
MetaNetX MNXR153825
